Reaction: tRNA containing 5-methylaminomethyl-2-thiouridylate + Geranyl diphosphate <-> Diphosphate + tRNA containing 5-methylaminomethyl-2-(S-geranyl)thiouridine (SABIO-RK)

Escherichia coli: tRNA 2-selenouridine synthase (EC 2.9.1.3), selU (P33667). Source: Escherichia coli tRNA 2-selenouridine synthase (SelU) converts S2U-RNA to Se2U-RNA via S-geranylated-intermediate (PMID 29862510).
  - Geranyl diphosphate + tRNA containing 5-methylaminomethyl-2-thiouridylate => tRNA containing 5-methylaminomethyl-2-(S-geranyl)thiouridine + Diphosphate; recombinant; 25 °C; Km(tRNA containing 5-methylaminomethyl-2-thiouridylate) 1.23e-06 ± 3.1e-07 M, concentration(tRNA containing 5-methylaminomethyl-2-thiouridylate) 0 to 1.557e-05 M, kcat 2.333e-06 s^-1